SynGO synapse annotation of Atg7
Organism: Mus musculus
Type: Gene Ontology causal activity model
Rationale: ATG7 is essential for macroautophagy and in particular autophagosome formation. Authors used a voltammetry assay to measure evoked dopamine release and reuptake in slices of dorsal striatum from DAT Cre and Atg7 DAT Cre mice. They found that KO cells show a greater dopamine release and they also recover faster in a pair-pulse assay. Importantly, due to the fact that macroautophagy relies on the subsequent activation of Atg proteins that altogether lead to the formation of autophagosomes, the phenotype described in this paper is likely not due to the lack of ATG7 itself but of basal macroautophagy.. Experimental description: The study used 8-week-old Atg7-DAT-Cre mice. From results: "We generated dopamine neuron-specific macroautophagy-deficient mice by crossing Atg7flox/flox mice (Komatsu et al., 2005) to a line expressing Cre recombinase under the dopamine transporter (DAT) promoter (DAT Cre/+) (Zhuang et al., 2005). The progeny (Atg7flox/+;DAT Cre/+) were crossed to Atg7flox/flox to generate Atg7flox/flox;DAT Cre/+ (Atg7 DAT Cre). Because the mutant mice have a single functional copy of DAT, we used DAT Cre/+ (DAT Cre) animals as controls; these animals express two copies of wild-type Atg7 and a single functional copy of DAT."

Annotated activities:
1. activity of Atg7 [knockout, voltammetry: PMID 22542182]
   part of: synaptic vesicle cycle (occurs in dopaminergic synapse (part of striatum)) [PMID 22542182]

Gene products: Atg7